Organism: Homo sapiens
Source: CellChatDB v2

Ligand -> receptor pairs (+ joins subunits):
- CRH -> CRHR1 (secreted signaling; KEGG: hsa04080)
- CRH -> CRHR2 (secreted signaling; KEGG: hsa04080)

Ligand-side genes: CRH (Corticotropin-releasing hormone)
Receptor genes: CRHR1 (Corticotropin-releasing hormone receptor 1); CRHR2 (Corticotropin-releasing hormone receptor 2)

Signalling family: CRH signalling